Poly [ADP-ribose] polymerase 3 (gene PARP3, UniProt Q9Y6F1, HMDBP00905, locus 3p21.31-p21.1); also called ADPRT-3, IRT1, NAD(+) ADP-ribosyltransferase 3, PARP-3, Poly[ADP-ribose] synthase 3, hPARP-3, pADPRT-3, ADP-ribosyltransferase diphtheria toxin-like 3, ARTD3

Organism: Homo sapiens
EC: 2.4.2.-
Location: Nucleus; Cytoplasm; Cytoplasm; cytoskeleton; cytoskeleton; centrosome; centrosome; centriole
General function: Involved in NAD+ ADP-ribosyltransferase activity
Specific function: Involved in the base excision repair (BER) pathway, by catalyzing the poly(ADP-ribosyl)ation of a limited number of acceptor proteins involved in chromatin architecture and in DNA metabolism. This modification follows DNA damages and appears as an obligatory step in a detection/signaling pathway leading to the reparation of DNA strand breaks. May link the DNA damage surveillance network to the mitotic fidelity checkpoint. Negatively influences the G1/S cell cycle progression without interfering with centrosome duplication. Binds DNA. May be involved in the regulation of PRC2 and PRC3 complex-dependent gene silencing.
Domains: PARP (PF00644), PARP_reg (PF02877), WGR (PF05406)

Reactions
NAD+(ADP-D-ribosyl)(n)-acceptor = Niacinamide + (ADP-D-ribosyl)(n + 1)-acceptor (experimental data)

Associated metabolites
NAD; Niacinamide; NADH

Pathways
Base excision repair (map03410)

Gene Ontology
Biological process: protein ADP-ribosylation; DNA repair
Cellular component: nucleus; centriole
Function: transferase activity, transferring glycosyl groups; transferase activity, transferring pentosyl groups; nad+ adp-ribosyltransferase activity; catalytic activity; transferase activity
Molecular function: catalytic activity; NAD+ ADP-ribosyltransferase activity
Process: metabolic process; protein modification process; macromolecule modification; macromolecule metabolic process; post-translational protein modification; protein amino acid adp-ribosylation

References
PMID 15489334, PMID 17974005, PMID 16641997, PMID 10329013, PMID 12640039, PMID 16924674